ADP-L-glycero-beta-D-manno-heptose biosynthesis in Pseudomonas aeruginosa (strain ATCC 15692 / DSM 22644 / CIP 104116 / JCM 14847 / LMG 12228 / 1C / PRS 101 / PAO1)

Class: Nucleotide-sugar biosynthesis

Sub-pathway: ADP-L-glycero-beta-D-manno-heptose from D-glycero-beta-D-manno-heptose 7-phosphate
Step 1 of 4: Bifunctional protein HldE, gene hldE (PA4996), UniProt Q9HUG9, EC 2.7.1.167, 2.7.7.70
  D-glycero-beta-D-manno-heptose 7-phosphate + ATP = D-glycero-beta-D-manno-heptose 1,7-bisphosphate + ADP + H(+) [RHEA:27473]
  D-glycero-beta-D-manno-heptose 1-phosphate + ATP + H(+) = ADP-D-glycero-beta-D-manno-heptose + diphosphate [RHEA:27465]
  Evidence for the pathway: by sequence model
Step 2 of 4: D-glycero-beta-D-manno-heptose-1,7-bisphosphate 7-phosphatase, gene gmhB (PA0006), UniProt Q9I7C0, EC 3.1.3.82
  D-glycero-beta-D-manno-heptose 1,7-bisphosphate + H2O = D-glycero-beta-D-manno-heptose 1-phosphate + phosphate [RHEA:28518]
  Cofactors: Mg(2+), Zn(2+)
  Location: Cytoplasm
Step 3 of 4: Bifunctional protein HldE, gene hldE (PA4996), UniProt Q9HUG9, EC 2.7.1.167, 2.7.7.70
  D-glycero-beta-D-manno-heptose 7-phosphate + ATP = D-glycero-beta-D-manno-heptose 1,7-bisphosphate + ADP + H(+) [RHEA:27473]
  D-glycero-beta-D-manno-heptose 1-phosphate + ATP + H(+) = ADP-D-glycero-beta-D-manno-heptose + diphosphate [RHEA:27465]
  Function: Catalyzes the phosphorylation of D-glycero-D-manno-heptose 7-phosphate at the C-1 position to selectively form D-glycero-beta-D-manno-heptose-1,7-bisphosphate.
  Function: Catalyzes the ADP transfer from ATP to D-glycero-beta-D-manno-heptose 1-phosphate, yielding ADP-D-glycero-beta-D-manno-heptose.
  Evidence for the pathway: by sequence model
Step 4 of 4: ADP-L-glycero-D-manno-heptose-6-epimerase, gene hldD (PA3337), UniProt Q9HYQ8, EC 5.1.3.20
  ADP-D-glycero-beta-D-manno-heptose = ADP-L-glycero-beta-D-manno-heptose [RHEA:17577]
  Cofactors: NADP(+)
  Function: Catalyzes the interconversion between ADP-D-glycero-beta-D-manno-heptose and ADP-L-glycero-beta-D-manno-heptose via an epimerization at carbon 6 of the heptose.
  Evidence for the pathway: by sequence model
